CLASP2: pathway-derived functional interactions
Reactome functional interaction network. Organism: Homo sapiens.

- CLASP2 is acted on by [catalysis, same complex, shared input] PLK1.
- CLASP2 is acted on by [catalysis] CCNB1, CCNB2, CDK1, ESPL1.
- CLASP2 is functionally linked, without direction, to [same complex, same reaction, shared input] CDC42, DIAPH2.
- CLASP2 is functionally linked, without direction, to [same complex, shared input] ABL1, ABL2, AHCTF1, AURKB, B9D2, BIRC5, BUB1, BUB1B, BUB3, CDC20, CDCA5, CDCA8, CENPA, CENPC, CENPE, CENPF, CENPH, CENPI, CENPK, CENPL, CENPM, CENPN, CENPO, CENPP, CENPQ, CENPS, CENPT, CENPU, CKAP5, CLASP1, CLIP1, DSN1, DYNC1H1, DYNC1I1, DYNC1I2, DYNC1LI1, DYNC1LI2, DYNLL1, DYNLL2, EML4, ERCC6L, INCENP, ITGB3BP, KIF18A, KIF2A, KIF2B, KIF2C, KNL1, KNTC1, MAD1L1, MAD2L1, MAPRE1, MIS12, NDC80, NDE1, NDEL1, NSL1, NUDC, NUF2, NUP107, NUP133, NUP160, NUP37, NUP43, NUP85, NUP98, PAFAH1B1, PDS5A, PDS5B, PMF1, PPP1CC, RAD21, RANBP2, RANGAP1, RCC2, ROBO1, RPS27, SEC13, SEH1L, SGO1, SGO2, SKA1, SKA2, SLIT2, SMC1A, SMC3, SPC24, SPC25, SPDL1, STAG1, STAG2, TAOK1, WAPL, XPO1, ZW10, ZWILCH, ZWINT.